Pathway figure: Putative molecular effects of MSC-secretome on latency-reactivation from tissue HIV-1 reservoirs
Paper: Mesenchymal stem cells are attracted to latent HIV-1-infected cells and enable virus reactivation via a non-canonical PI3K-NFκB signaling pathway. Partha K. Chandra, et al. Sci Rep. 2018;8:14702. PMC6168583, F8

Caption: Putative molecular effects of MSC-secretome on latency-reactivation from tissue HIV-1 reservoirs. (A) Schematics of possible interactions between MSCs & latently-infected cells within tissue HIV-1 reservoirs. The following steps may be involved in persistence, propagation and transmission of HIV-1 from reservoirs microenvironments: (1) Factors secreted from latently-infected cells (MACs & THLs) may recruit tissue-resident MSCs; (2) these reservoir-recruited MSCs may closely interact with latently-infected cells, where reciprocal signaling (cell-to-cell and/or secretome-mediated) may facilitate virus reactivation; (3) the reservoir-recruited MSCs may also be activated to secrete factors that constantly reactivate HIV-1 from latency, generating an inflammatory microenvironment that enable further recruitment of infectable cells; and (4) these productively infected reservoir cells may then migrate into the blood and enable rapid viral rebound. (B) Signaling pathways involved in MSC-secretome (ASC-CM) mediated HIV-1 reactivation from latently-infected MACs (U1 cells). The potent suppressive effects of LY294002 & PX-866 implicate a direct role for the PI3K signaling pathway. The potent effect of Bardoxolone-Methyl (CDDO-Me) also suggests that NF-κB activation is a mechanism of this latency-reactivation. Interestingly however, increased reactivation by the AKT inhibitor (124005) and decreased reactivation by the AKT activator (SC-79) also suggest the involvement of a non-canonical PI3K-NFκB dependent pathway, where the downstream AKT pathway has a negative regulatory effect on MSC-mediated latency-reactivation from tissue resident MACs.
